Text mining of the figure suggests these Homo sapiens genes: LRP6, LRP5, APC, GSK3B, DKK3, CTNNB1
Text mining of the figure suggests these Mus musculus genes: Lrp6, Lrp5, Apc, Gsk3b, Dkk3, Ctnnb1, Myc

Caption: Overview of the Wnt signaling pathway. (A) Through the silencing the Wnt pathway, DKK3 competes with β-catenin in the cytoplasm and promotes its degradation, inhibiting the Wnt pathway and blocking nuclear transcription. (B) Activation of the Wnt pathway β-catenin aggregates in the cytoplasm. Stable β-catenin is then transferred to the nucleus and stimulates the transcription of Wnt target genes. DKK3, Dickkopf-related protein 3.
Paper: Dickkopf-3 and β-catenin play opposite roles in the Wnt/β-catenin pathway during the abnormal subchondral bone formation of human knee osteoarthritis. Xuegang Liang, et al. Int J Mol Med. 2022 Apr;49(4):48. PMC8904073, F7
Pathway figure: Dickkopf-3 and Beta-catenin play opposite roles in the Wnt/Beta-catenin pathway during the abnormal subchondral bone formation of human knee osteoarthritis
